protein S100-A11/13
KEGG ortholog K23765
Symbol: S100A11_13, S100C

Pathways
  Cornified envelope formation (map04382)

Genes in model organisms
  Homo sapiens (human): S100A11, S100A13
  Mus musculus (house mouse): Gm12854, S100a11, S100a13, Gm5958
  Rattus norvegicus (rat): 100362296, S100a13, S100a11, S100a11l1
  Danio rerio (zebrafish): s100a11

Cross-references
  TC: 8.A.81.1

References
  Tanaka M et al. Human calgizzarin; one colorectal cancer-related gene selected by a large scale random cDNA sequencing and northern blot analysis. Cancer Lett 89:195-200 (1995) PMID:7889529
  Wicki R et al. Characterization of the human and mouse cDNAs coding for S100A13, a new member of the S100 protein family. Biochem Biophys Res Commun 227:594-9 (1996) PMID:8878558
